Equation: methyl-Co(III)-[methylamine-specific corrinoid protein] + coenzyme M = Co(I)-[methylamine-specific corrinoid protein] + methyl-coenzyme M + H(+)
Left side:
- methyl-Co(III)-[methylamine-specific corrinoid protein]: GENERIC:11120; reactive part methyl-Co(III) (CHEBI:85035)
- coenzyme M [coenzyme M(1−)]: CHEBI:58319; formula C2H5O3S2, charge -1; SMILES O=S(=O)([O-])CCS
Right side:
- Co(I)-[methylamine-specific corrinoid protein]: GENERIC:11121; reactive part Co(+) (CHEBI:85033)
- methyl-coenzyme M [methyl-CoM(1−)]: CHEBI:58286; formula C3H7O3S2, charge -1; SMILES CSCCS(=O)(=O)[O-]
- H(+) [hydron]: CHEBI:15378; formula H, charge 1; SMILES [H+]
Reaction SMILES (left to right): C[Co+2].O=S(=O)([O-])CCS>>[Co+].CSCCS(=O)(=O)[O-].[H+]
Status: approved, chemically balanced.

Enzymes curated in Swiss-Prot (3 proteins, 3 organisms):
- Methanosarcina barkeri: mtbA (O30640; experimental; PMID:10852929, PMID:7635826, PMID:8702528, PMID:9195968)
- Methanosarcina acetivorans (strain ATCC 35395 / DSM 2834 / JCM 12185 / C2A): mtbA (P58869)
- Methanosarcina mazei (strain ATCC BAA-159 / DSM 3647 / Goe1 / Go1 / JCM 11833 / OCM 88) (Methanosarcina frisia): mtbA (P58984)

Literature: PMID:9006042, PMID:9642198, PMID:8702528, PMID:10852929

Enzyme classification: EC 2.1.1.247, [methyl-Co(III) methylamine-specific corrinoid protein]:coenzyme M methyltransferase
Gene Ontology function: GO:0043833 [methyl-Co(III) methylamine-specific corrinoid protein]:coenzyme M methyltransferase activity
Cross-references: MetaCyc RXN-8099
Comment: As the precise nature of the corrinoid is not known, it has not been included in the reactive part of the [methylamine-specific corrinoid protein] macromolecule.
Rhea entry RHEA:18773.
